# The VciB Ferric Iron Reductase (VciB) Family (TC 5.B.10)

Transporter Classification Database family. Class 5: Transmembrane Electron Carriers; subclass 5.B: Transmembrane 1-electron transfer carriers.

VciB catalyzes the reduction of Fe3+ to Fe2+ which can be subsequently transported into the cell with the ferrous iron transporter, Feo (Peng and Payne 2017). Iron reduction is independent of functional iron transport, but is associated with the electron transport chain. Comparative analysis of VciB orthologs (e.g., those from Burkholderia and Aeromonas species) suggested a similar role for other proteins in the VciB family. VciB is a dimer located in the inner membrane with three transmembrane segments and a large periplasmic loop. Directed mutagenesis of the protein revealed that two highly-conserved histidine residues are required for function (Peng and Payne 2017). The results support a model whereby VciB reduces ferric iron using energy from the electron transport chain.